Relations of Homo sapiens TYK2 in INOH, through Pathway Commons
These relations were computed from reaction records, so a cited paper may support only one of the underlying steps. Where INOH names a whole class, such as kinases, every member is listed, tested or not.

TYK2 changes the state of AKT1 [PMID 13678960, 15996891, 16303314]; AKT2 [PMID 13678960, 15996891, 16303314]; AKT3 [PMID 13678960, 15996891, 16303314].
TYK2 controls phosphorylation of AKT1 [PMID 15996891, 16303314]; AKT2 [PMID 15996891, 16303314]; AKT3 [PMID 15996891, 16303314].